21-Hydroxypregnenolone (cpd03266) in ModelSEED biochemistry

formula C21H32O3, charge 0, mass 332.0; SMILES C[C@]12CC[C@H]3[C@@H](CC=C4CC(O)CC[C@@]43C)[C@@H]1CC[C@@H]2C(=O)CO; InChIKey MOIQRAOBRXUWGN-JIUSCHCVSA-N

KEGG C05485

Formed in:
- O2 + Pregnenolone + AH2 <=> H2O + 21-Hydroxypregnenolone + A (rxn06483, EC 1.14.99.10)
Consumed in:
- NAD + 21-Hydroxypregnenolone <=> NADH + H+ + DOC (rxn02905, EC 1.1.1.145, 5.3.3.1)
- NADP + 21-Hydroxypregnenolone <=> NADPH + H+ + DOC (rxn02906, EC 1.1.1.145, 5.3.3.1)